Type: small molecule
Organism: Homo sapiens

Curated causal relations that act on it:
- YARS1 (Tyrosine--tRNA ligase, cytoplasmic) up-regulates the quantity of [this small molecule] by chemical modification.
  Evidence (PMID 16429158; Homo sapiens): YARS (also known as TyrRS) catalyzes the aminoacylation of tRNATyr with tyrosine by a two-step mechanism. Tyrosine is first activated by ATP to form tyrosyl-adenylate and is then transferred to tRNATyr
- tRNA(Tyr) (small molecule) up-regulates the quantity of [this small molecule] as its precursor.
  Evidence (PMID 16429158; Homo sapiens): YARS (also known as TyrRS) catalyzes the aminoacylation of tRNATyr with tyrosine by a two-step mechanism. Tyrosine is first activated by ATP to form tyrosyl-adenylate and is then transferred to tRNATyr
- tyrosine (small molecule) up-regulates the quantity of [this small molecule] as its precursor.
  Evidence (PMID 16429158; Homo sapiens): YARS (also known as TyrRS) catalyzes the aminoacylation of tRNATyr with tyrosine by a two-step mechanism. Tyrosine is first activated by ATP to form tyrosyl-adenylate and is then transferred to tRNATyr
- EEF1A1 (Elongation factor 1-alpha 1) up-regulates [this small molecule] by relocalization.
  Evidence (PMID 23699257; Homo sapiens): During protein synthesis, eEF1A binds to and delivers aminoacylated tRNAs (aa-tRNAs) to the elongating ribosome (Fig. 1). GTP bound to eEF1A is hydrolyzed upon codon-anticodon match between an aa-tRNA in the A site of the ribosome and mRNA bound to the ribosome.
- EEF1A1P5 (Putative elongation factor 1-alpha-like 3) up-regulates [this small molecule] by relocalization.
  Evidence (PMID 23699257; Homo sapiens): During protein synthesis, eEF1A binds to and delivers aminoacylated tRNAs (aa-tRNAs) to the elongating ribosome (Fig. 1). GTP bound to eEF1A is hydrolyzed upon codon-anticodon match between an aa-tRNA in the A site of the ribosome and mRNA bound to the ribosome.
- EEF1A2 (Elongation factor 1-alpha 2) up-regulates [this small molecule] by relocalization.
  Evidence (PMID 23699257; Homo sapiens): During protein synthesis, eEF1A binds to and delivers aminoacylated tRNAs (aa-tRNAs) to the elongating ribosome (Fig. 1). GTP bound to eEF1A is hydrolyzed upon codon-anticodon match between an aa-tRNA in the A site of the ribosome and mRNA bound to the ribosome.

Regulated entity: Tyr-tRNA(Tyr)
Identifier: CHEBI:29161